Long-chain-fatty-acid--CoA ligase 5 (gene ACSL5, UniProt Q9ULC5, HMDBP00644, locus 10q25.1-q25.2); also called LACS 5, Long-chain acyl-CoA synthetase 5

Organism: Homo sapiens
EC: 6.2.1.3, 6.2.1.15
Location: Mitochondrion; Endoplasmic reticulum membrane; Endoplasmic reticulum; Mitochondrion outer membrane; Single-pass type III membrane protein; Single- pass type III membrane protein
General function: Involved in catalytic activity
Specific function: Acyl-CoA synthetases (ACSL) activate long-chain fatty acids for both synthesis of cellular lipids, and degradation via beta-oxidation. ACSL5 may activate fatty acids from exogenous sources for the synthesis of triacylglycerol destined for intracellular storage (By similarity). Utilizes a wide range of saturated fatty acids with a preference for C16-C18 unsaturated fatty acids (By similarity). It was suggested that it may also stimulate fatty acid oxidation (By similarity). At the villus tip of the crypt-villus axis of the small intestine may sensitize epithelial cells to apoptosis specifically triggered by the death ligand TRAIL. May have a role in the survival of glioma cells.
Domains: AMP-binding (PF00501)

Reactions
reaction R01280 (experimental data)

Pathways
Adipocytokine signaling pathway (map04920); fatty acid metabolism; Peroxisome (map04146); PPAR signaling pathway (map03320)

Associated metabolites
Magnesium; Adenosine monophosphate; Palmitic acid; Pyrophosphate; Adenosine triphosphate; Palmityl-CoA; Coenzyme A; Phosphate; Heptadecanoyl CoA; Stearoyl-CoA; Eicosanoyl-CoA; Acetyl-CoA; Propionyl-CoA; Butyryl-CoA; Pentanoyl-CoA; Heptanoyl-CoA; Octanoyl-CoA; Nonanoyl-CoA; Decanoyl-CoA (n-C10:0CoA); Undecanoyl-CoA; Lauroyl-CoA; Tetracosanoyl-CoA; Crotonoyl-CoA; Glutaconyl-CoA; trans-2-Hexenoyl-CoA; (2E)-Octenoyl-CoA; (2E)-Decenoyl-CoA; (2E)-Tetradecenoyl-CoA; 3Z-dodecenoyl-CoA; (2E)-Dodecenoyl-CoA; Isobutyryl-CoA; 2-Methylhexanoyl-CoA; Isovaleryl-CoA; Pristanoyl-CoA; 2-Methylbutyryl-CoA; Acrylyl-CoA; (2E)-Hexadecenoyl-CoA; trans-Octadec-2-enoyl-CoA; Hexanoyl-CoA

Gene Ontology
Biological process: response to nutrient; cellular response to insulin stimulus; fatty acid transport; long-chain fatty-acyl-CoA biosynthetic process; triglyceride biosynthetic process; long-chain fatty acid metabolic process; positive regulation of plasma membrane long-chain fatty acid transport; positive regulation of triglyceride biosynthetic process; regulation of apoptotic process; response to cholesterol; response to glucose stimulus; response to sucrose stimulus
Cellular component: integral to membrane; mitochondrial inner membrane; endoplasmic reticulum membrane; endoplasmic reticulum; mitochondrion; mitochondrial outer membrane
Function: catalytic activity
Molecular function: ATP binding; long-chain fatty acid-CoA ligase activity
Process: metabolic process

References
PMID 14702039, PMID 15489334, PMID 15164054, PMID 16959974, PMID 12975309, PMID 17681178, PMID 19459852, PMID 18806831